Organism: Homo sapiens
Source: CollecTRI2
Regulator class: DNA-binding transcription factor
Content: signed links from curated resources and from text mining of abstracts (ExTRI2); counts in brackets are statements of an increase or a decrease

Activated targets (9):
- CDKN1A (cyclin dependent kinase inhibitor 1A): ExTRI2 (4 up, 1 down); PMID 25288747, 24269670
- PRDM1 (PR/SET domain 1): ExTRI2; PMID 34983288
- CCNE1 (cyclin E1): ExTRI2; PMID 27694442
- APAF1 (apoptotic peptidase activating factor 1): ExTRI2; PMID 26183023
- ZEB1 (zinc finger E-box binding homeobox 1): ExTRI2; PMID 26999717
- SNAI2 (snail family transcriptional repressor 2): ExTRI2; PMID 26999717
- RAPSN (receptor associated protein of the synapse): ExTRI2; PMID 15282317
- CDKN1B (cyclin dependent kinase inhibitor 1B): ExTRI2, NTNU Curated (4 up, 0 down); PMID 24269670
- VIM (vimentin): ExTRI2; PMID 26999717

Repressed targets (14):
- DLL1 (delta like canonical Notch ligand 1): ExTRI2 (0 up, 2 down); PMID 28637464
- CCND1 (cyclin D1): ExTRI2, NTNU Curated (1 up, 2 down); PMID 22276175, 23226276, 24979278, 27694442
- CDH1 (cadherin 1): NTNU Curated; PMID 22974583
- CTSE (cathepsin E): ExTRI2; PMID 30816218
- DLG1 (discs large MAGUK scaffold protein 1): ExTRI2; PMID 30552232
- DLGAP1 (DLG associated protein 1): ExTRI2; PMID 30552232
- BCL6 (BCL6 transcription repressor): ExTRI2 (1 up, 6 down); PMID 24269670, 34983288
- MMP7 (matrix metallopeptidase 7): ExTRI2, NTNU Curated (1 up, 5 down); PMID 12087177, 15817151, 30858547, 23251453
- WNT11 (Wnt family member 11): ExTRI2 (1 up, 1 down); PMID 25713299
- RB1 (RB transcriptional corepressor 1): NTNU Curated; PMID 17363576
- JAG1 (jagged canonical Notch ligand 1): ExTRI2 (1 up, 1 down); PMID 28637464
- HES1 (hes family bHLH transcription factor 1): ExTRI2; PMID 24040197
- NOTCH1 (notch receptor 1): ExTRI2; PMID 28637464
- GADD45A (growth arrest and DNA damage inducible alpha): ExTRI2 (2 up, 1 down); PMID 24269670

Targets with no sign in the literature, given a positive sign by the database's default rules (11):
- CDKN2A (cyclin dependent kinase inhibitor 2A): HTRI; PMID 19340300
- FGF9 (fibroblast growth factor 9): ExTRI2; PMID 34097677
- FGFR3 (fibroblast growth factor receptor 3): ExTRI2; PMID 34097677
- FOXG1 (forkhead box G1): ExTRI2; PMID 34097677
- ITGA10 (integrin subunit alpha 10): ExTRI2; PMID 33576467
- NEUROD1 (neuronal differentiation 1): ExTRI2; PMID 34097677
- S100A3 (S100 calcium binding protein A3): ExTRI2; PMID 26065264
- SOX2 (SRY-box transcription factor 2): ExTRI2; PMID 34097677
- SOX9 (SRY-box transcription factor 9): ExTRI2; PMID 34097677
- TCF4 (transcription factor 4): ExTRI2; PMID 23251453
- TRIM25 (tripartite motif containing 25): ExTRI2; PMID 29472715

Regulator: ZBTB33 (zinc finger and BTB domain containing 33)
